Organism: Homo sapiens

Receptors in cell-cell communication lists:
DNAJA3 (DnaJ homolog subfamily A member 3, mitochondrial): listed by Cellinker (via LIANA)
ERBB2 (Receptor tyrosine-protein kinase erbB-2): listed by Cellinker (via LIANA)

Ligand: STUB1
Protein name: E3 ubiquitin-protein ligase CHIP